Curated chemical-gene interactions, Comparative Toxicogenomics Database
Organism: Xenopus laevis

The compound results in increased expression of mRNA:
- THIBZ.S, THRB (PMID 16627555)

Interactions in context:
- the compound inhibits the reaction [Triiodothyronine results in increased expression of THIBZ.S mRNA] (PMID 16627555)
- the compound inhibits the reaction [Triiodothyronine binds to THRB protein] (PMID 16627555)
- the compound inhibits the reaction [Triiodothyronine binds to TTR protein] (PMID 16627555)

Compound: Polybrominated Biphenyls (MeSH D011075)
